Biosynthesis of Unsaturated Fatty Acids (Docosanoyl-CoA) (SMP0002329, PW002408)

Organism: Saccharomyces cerevisiae
Category: Metabolite Pathway / Metabolic

Reactions
1. Coenzyme A + Palmitic acid + Adenosine triphosphate => Palmityl-CoA + Adenosine monophosphate + Pyrophosphate; catalyst: Acyl-CoA synthase (FAA4, FAA1, FAA3, FAT1, FAA2); EC 6.2.1.3
2. Palmityl-CoA + Hydrogen Ion + L-Serine => Coenzyme A + Carbon dioxide + 3-Dehydrosphinganine; catalyst: Serine palmitoyltransferase 1 (LCB1); EC 2.3.1.50
3. Hydrogen Ion + NADPH + 3-Dehydrosphinganine => Sphinganine + NADP; catalyst: 3-ketosphinganine reductase (TSC10); EC 1.1.1.102
4. Sphinganine + 2 Hydrogen Ion + Oxygen + ferrocytochrome b5 => Water + Phytosphingosine + ferricytochrome b5; catalyst: dihydrosphingosine C-4 hydroxylase (SUR2); EC 1.-.-.-
5. Palmityl-CoA + Hydrogen Ion + Malonyl-CoA => Coenzyme A + Carbon dioxide + 3-Oxooctadecanoyl-CoA; catalyst: 3-ketoacyl-CoA synthase ELO1 (ELO1); EC 2.3.1.199
6. Hydrogen Ion + NADPH + 3-Oxooctadecanoyl-CoA => (3R)-3-hydroxy-stearoyl-CoA + NADP; catalyst: 3-oxoacyl-[acyl-carrier-protein] reductase (OAR1); EC 1.1.1.100
7. (3R)-3-hydroxy-stearoyl-CoA => Water + (2E)-Octadecenoyl-CoA; catalyst: Peroxisomal hydratase-dehydrogenase-epimerase (FOX2); EC 4.2.1.119,1.1.1.n12
8. (2E)-Octadecenoyl-CoA + Hydrogen Ion + NADPH => Stearoyl-CoA + NADP; catalyst: 2-enoyl thioester reductase (ETR1); EC 1.3.1.10,1.3.1.38
9. Stearoyl-CoA + Hydrogen Ion + Malonyl-CoA => Coenzyme A + 3-oxoicosanoyl-CoA + Carbon dioxide; catalyst: 3-ketoacyl-CoA synthase ELO1 (ELO1)
10. 3-oxoicosanoyl-CoA + Hydrogen Ion + NADPH => NADP + (3R)-3-hydroxy-arachidoyl-CoA; catalyst: 3-oxoacyl-[acyl-carrier-protein] reductase (OAR1)
11. (3R)-3-hydroxy-arachidoyl-CoA => Water + (2E)-eicosenoyl-CoA; catalyst: Peroxisomal hydratase-dehydrogenase-epimerase (FOX2)
12. Hydrogen Ion + (2E)-eicosenoyl-CoA + NADPH => Eicosanoyl-CoA + NADP; catalyst: 2-enoyl thioester reductase (ETR1)
13. Eicosanoyl-CoA + Hydrogen Ion + Malonyl-CoA => Coenzyme A + Carbon dioxide + 3-oxodocosanoyl-CoA; catalyst: 3-ketoacyl-CoA synthase ELO1 (ELO1)
14. Hydrogen Ion + 3-oxodocosanoyl-CoA + NADPH => (3R)-3-hydroxy-docosanoyl-CoA + NADP; catalyst: 3-oxoacyl-[acyl-carrier-protein] reductase (OAR1)
15. (3R)-3-hydroxy-docosanoyl-CoA => Water + trans-docos-2-enoyl-CoA; catalyst: Peroxisomal hydratase-dehydrogenase-epimerase (FOX2)
16. trans-docos-2-enoyl-CoA + Hydrogen Ion + NADPH => NADP + Docosanoyl-CoA; catalyst: 2-enoyl thioester reductase (ETR1)
17. Phytosphingosine + Docosanoyl-CoA => Coenzyme A + Hydrogen Ion + N-docosanoyl-4-hydroxysphinganine; catalyst: Ceramide synthase subunit LIP1 (LIP1)
18. Water + Stearoyl-CoA => Coenzyme A + Stearic acid + Hydrogen Ion; catalyst: Peroxisomal acyl-coenzyme A thioester hydrolase 1 (TES1); EC 3.1.2.2

Linked pathways
Endocytosis

Proteins
3-ketoacyl-CoA synthase ELO1 (ELO1, P39540); Long-chain-fatty-acid--CoA ligase 2 (FAA2, P39518); Serine palmitoyltransferase 1 (LCB1, P25045); 3-ketosphinganine reductase (TSC10, P38342); dihydrosphingosine C-4 hydroxylase (SUR2, P38992); Peroxisomal hydratase-dehydrogenase-epimerase (FOX2, Q02207); 3-oxoacyl-[acyl-carrier-protein] reductase (OAR1, P35731); Peroxisomal acyl-coenzyme A thioester hydrolase 1 (TES1, P41903); 2-enoyl thioester reductase (ETR1, P38071); long chain fatty acyl:CoA synthetase (FAA4, P47912); Very long-chain fatty acid transport protein (FAT1, P38225); Long-chain-fatty-acid--CoA ligase 3 (FAA3, P39002); Long-chain-fatty-acid--CoA ligase 1 (FAA1, P30624); Ceramide synthase subunit LIP1 (LIP1, A6ZN14); ferrocytochrome b5

Metabolites
(2E)-Octadecenoyl-CoA; (2E)-eicosenoyl-CoA; (3R)-3-hydroxy-arachidoyl-CoA; (3R)-3-hydroxy-docosanoyl-CoA; (3R)-3-hydroxy-stearoyl-CoA; 3-Dehydrosphinganine; 3-Oxooctadecanoyl-CoA; 3-oxodocosanoyl-CoA; 3-oxoicosanoyl-CoA; Adenosine monophosphate; Adenosine triphosphate; Carbon dioxide; Coenzyme A; Docosanoyl-CoA; Eicosanoyl-CoA; Hydrogen Ion; L-Serine; Malonyl-CoA; N-docosanoyl-4-hydroxysphinganine; NADP; NADPH; Oxygen; Palmitic acid; Palmityl-CoA; Phytosphingosine; Pyrophosphate; Sphinganine; Stearic acid; Stearoyl-CoA; Water; ferricytochrome b5; trans-docos-2-enoyl-CoA

Description
The biosynthesis of unsaturated fatty acids begins with palmitic acid interacting with ATP and Coenzyme A through an acyl-CoA synthetase resulting in the release of AMP, diphosphate and palmitoyl-CoA. This compound then enters the cycle of unsaturated fatty acid elongation This cycle starts with the acyl-CoA reacting with a hydrogen ion and a malonyl-CoA through a 3-oxo-stearoyl-CoA synthase resulting in the release of a coenzyme A, a carbon dioxide molecule and a 3-oxoacyl-CoA. The 3-oxoacyl-CoA then reacts with a hydrogen ion and an NADPH through a 3-oxoacyl-CoA reductase resulting in the release of an NADP and a (3R)-3-hydroxy-acyl-CoA. The resulting compound then reacts with a trans-2-enoyl-CoA hydratase 2 resulting in the release of water and trans-2,3-dehydroacyl-CoA. This compound then reacts with a hydrogen ion and a NADPH through a enoyl-CoA reductase resulting in the release of a NADP and a new acyl-CoA. The cycle goes from palmitoyl-CoA-->stearoyl-CoA-->eicosanoyl-CoA-->docosanoyl-CoA-->tetracosanoyl-CoA-->hexacosanoyl-CoA. The long chain fatty acids are then incorporated into the sphingolipid pathway. The long chain fatty acid reacts with a phytosphingosine through a ceramide synthase resulting in the release of a hydrogen ion, a coenzyme A and a N-acyl-phytosphinganine.

References
PMID 12452424, PMID 12069845, PMID 12484746, PMID 16730802, PMID 16980694, PMID 11113186, PMID 16950653, PMID 7962057, PMID 8027063, PMID 10092594, PMID 11330035, PMID 8206942, PMID 22493507, PMID 9211877, PMID 8027068, PMID 8649379, PMID 9169870, PMID 24374639, PMID 7988550, PMID 9169868